Pathway figure: Polyphenols as Antitumor Agents Targeting Key Players in Cancer-Driving Signaling Pathways
Paper: Polyphenols as Antitumor Agents Targeting Key Players in Cancer-Driving Signaling Pathways. Manuel Humberto Cháirez-Ramírez, et al. Front Pharmacol. 2021;12:710304. PMC8565650, F4
Candidate Homo sapiens genes, from OCR of the figure and alias matching: IRS1, PTEN, RHEB, PDK1, TSC2, TSC1
Candidate Mus musculus genes, from OCR of the figure and alias matching: Pten, Rheb, Pdk1, Tsc2, Tsc1

Caption: The inhibition of the PI3K/Akt/mTOR pathway by polyphenols in cancer. The phosphoinositide 3-kinase-AKT-mammalian target of rapamycin (PI3K/Akt/mTOR) pathway is hyperactivated in several cancers and is important in terms of tumor cell growth and survival. Activation of RTK, such as insulin-like growth factor-1 receptor (IGFR), by growth factors such as insulin, can initiate activation of intracellular pathways. Akt is phosphorylated downstream of PI3K with various effects, including the activation of mTOR. mTOR phosphorylates p70S6K and 4E-binding protein 1 (4EBP-1), which then leads to an increased translation of mRNA and cell growth. Polyphenols act by inhibiting this pathway by means of decreasing the phosphorylation of several protein kinases that are part of this signaling pathway. The green arrows indicate the activation of the pathway, while the red arrows indicate the inhibition of the pathway using different polyphenols.
